MNXR205646: reaction in the MetaNetX namespace

Reaction: 4-(N-nitrosomethylamino)-1-(3-pyridyl)butan-1-one (MNXM5537) [side 1] = 4-(N-nitrosomethylamino)-1-(3-pyridyl)butan-1-one (MNXM5537) [side 2]
Mass and charge balanced. Transport between compartments.
Compounds:
- 4-(N-nitrosomethylamino)-1-(3-pyridyl)butan-1-one (MNXM5537; chebi:32692), C10H13N3O2, charge 0, SMILES CN(CCCC(=O)C1=CC=CN=C1)N=O

The same reaction in each source database:
- VMH HMR_7121: 4-(N-Nitrosomethylamino)-1-(3-Pyridyl)-1-Butanone [extracellular] => 4-(N-Nitrosomethylamino)-1-(3-Pyridyl)-1-Butanone [cytosol]
